Relations of Homo sapiens TAFA3 in Comparative Toxicogenomics Database, through Pathway Commons

TAFA3 is affected by N(alpha)-methyl-L-tryptophan [PMID 31054353]; aflatoxin B1 [PMID 27153756]; benzo[a]pyrene [PMID 20064835, 27901495]; permethrin [PMID 37047231]; triclosan [PMID 30510588].